Pectin degradation in Escherichia coli (strain K12 / MC4100 / BW2952)

Class: Glycan metabolism

Sub-pathway: 2-dehydro-3-deoxy-D-gluconate from pectin
Step 4 of 5: 4-deoxy-L-threo-5-hexosulose-uronate ketol-isomerase, gene kduI (BWG_2579), UniProt C5A0C6, EC 5.3.1.17
  5-dehydro-4-deoxy-D-glucuronate = 3-deoxy-D-glycero-2,5-hexodiulosonate [RHEA:23896]
  Cofactors: Zn(2+)
  Evidence for the pathway: by sequence model
